Caption: Role of mothers against decapentaplegic homolog 4 in autophagy and drug resistance induced by transforming growth factor-β. In cancer cells with decreased or absent expression of mothers against decapentaplegic homolog 4 (Smad4) (Smad4-negative cancer cells), Smad4 mutation combined with other autophagy inducing factors (autophagy inducers) activates autophagy via the transforming growth factor-β signaling pathway, so that cancer cells can obtain nutrition through autophagy, develop resistance to chemotherapy, and show enhanced proliferation, metastasis, and stemness. Smad4: Mothers against decapentaplegic homolog 4; TGF-β: Transforming growth factor-β.
Paper: Multiple roles of mothers against decapentaplegic homolog 4 in tumorigenesis, stem cells, drug resistance, and cancer therapy. Chuan-Jing Dai, et al. World J Stem Cells. 2022 Jan 26;14(1):41-53. PMC8788178, F4
Pathway figure: Multiple roles of mothers against decapentaplegic homolog 4 in tumorigenesis, stem cells, drug resistance, and cancer therapy
